# FMN reductase (NADH)
KEGG ortholog K29157
Symbol: fred
EC: 1.5.1.42

## Pathways
- Riboflavin metabolism (map00740)
- Pinene, camphor and geraniol degradation (map00907)
- Metabolic pathways (map01100)
- Microbial metabolism in diverse environments (map01120)
